Pyrovalerone hydrochloride (USAN)
KEGG drug D05663

Properties
- Formula: C16H23NO. HCl
- Exact mass: 281.1546
- Mol weight: 281.82

Efficacy
- Stimulant (central), Noradrenaline and dopamine reuptake inhibitor

Targets
- SLC6A2 (NAT1)
- SLC6A3 (DAT1)

Pathways of the targets
- Synaptic vesicle cycle (hsa04721)
- Dopaminergic synapse (hsa04728)
- Cocaine addiction (hsa05030)

Class
- Neuropsychiatric agent
- DG03059  Noradrenalin and dopamine reuptake inhibitor (NDRI)

Classification
- Drug groups > Neuropsychiatric agent > DG03059  Noradrenalin and dopamine reuptake inhibitor (NDRI)
- Target-based classification of drugs > Transporters > Solute carrier family > SLC6 > SLC6A2 (NAT1)
- Target-based classification of drugs > Transporters > Solute carrier family > SLC6 > SLC6A3 (DAT1)
- Narcotics and psychotropics in Japan [br08308.html] > Psychotropics by Cabinet order Article 3 (78 substances)

Cross-references
- CAS: 1147-62-2
- PubChem: 47207324
- LigandBox: D05663
- NIKKAJI: J473.068B
